Pathway figure: Cellular and signaling pathway view of gene expression changes during alcohol withdrawal
Paper: Rapid temporal changes in the expression of a set of neuromodulatory genes during alcohol withdrawal in the dorsal vagal complex: molecular evidence of homeostatic disturbance. Kate Freeman, et al. Alcohol Clin Exp Res. ;36(10):1688-1700. PMC4419739, F4
Automatic matches of the figure's words to Homo sapiens gene names (unchecked): AGT, ME1, JUN

Caption: Cellular and signaling pathway view of gene expression changes during alcohol withdrawal. (A) Network layout of processes and molecules of interest. The 145 genes measured are represented as light gray squares and are grouped according to functional class. Relative positioning is maintained as in . (B) ΔΔCT values were superimposed on the map presented in (A) with the color and size scale presented for all 86 genes found to have a statistically significant treatment effect by ANOVA regardless of whether the post-hoc testing revealed significant changes at that time point. Small black points are included for positioning and represent the genes that do not undergo significant changes (NS). All ΔΔCT values were calculated relative to the mean expression in sacrifice-time matched control animals. Values of 1 and -1 represent a doubling and a halving of mRNA levels, respectively. The heavy black arrow indicates the progression of alcohol withdrawal from the chronic state through 48 hours of withdrawal at each of the 5 measured time points. Size changes are proportional to the absolute value of the changes. Positive values (red) indicate an increase in expression as compared to control animals whereas negative values (blue) indicate a decrease.
